Organism: Prosthecochloris aestuarii (strain DSM 271 / SK 413)

Sub-pathway: 5-aminolevulinate from L-glutamyl-tRNA(Glu)
Step 1 of 2: Glutamyl-tRNA reductase, gene hemA (Paes_1538), UniProt B4S921, EC 1.2.1.70
  (S)-4-amino-5-oxopentanoate + tRNA(Glu) + NADP(+) = L-glutamyl-tRNA(Glu) + NADPH + H(+) [RHEA:12344]
  Evidence for the pathway: by sequence model
Step 2 of 2: Glutamate-1-semialdehyde 2,1-aminomutase, gene hemL (Paes_0193), UniProt B4S3Q6, EC 5.4.3.8
  (S)-4-amino-5-oxopentanoate = 5-aminolevulinate [RHEA:14265]
  Cofactors: pyridoxal 5'-phosphate
  Location: Cytoplasm
  Evidence for the pathway: by sequence model

Sub-pathway: coproporphyrinogen-III from 5-aminolevulinate
Step 2 of 4: Porphobilinogen deaminase, gene hemC (Paes_1539), UniProt B4S922, EC 2.5.1.61
  4 porphobilinogen + H2O = hydroxymethylbilane + 4 NH4(+) [RHEA:13185]
  Cofactors: dipyrromethane
  Evidence for the pathway: by sequence model
Step 4 of 4: Uroporphyrinogen decarboxylase, gene hemE (Paes_0251), UniProt B4S3W2, EC 4.1.1.37
  uroporphyrinogen III + 4 H(+) = coproporphyrinogen III + 4 CO2 [RHEA:19865]
  Location: Cytoplasm
  Function: Catalyzes the decarboxylation of four acetate groups of uroporphyrinogen-III to yield coproporphyrinogen-III.
  Evidence for the pathway: by sequence model

Pathway: protoporphyrin-IX biosynthesis (porphyrin-containing compound metabolism) in Prosthecochloris aestuarii (strain DSM 271 / SK 413).
